Organism: Homo sapiens

Components:
- CBX6 (Chromobox protein homolog 6, UniProt O95503)
- PCGF2 (Polycomb group RING finger protein 2, UniProt P35227)
- PHC1 (Polyhomeotic-like protein 1, UniProt P78364)
- RNF2 (E3 ubiquitin-protein ligase RING2, UniProt Q99496)

EC: 2.3.2.27
Evidence: biological system reconstruction evidence based on inference from background scientific knowledge used in manual assertion (ECO:0005547)
References: PMID 29089522, PMID 33202645, PMID 26711500, PMID 28087428, PMID 34009336, PMID 34680880

Complex: Polycomb repressive complex 1, RING2-PCGF2-CBX6-PHC1 variant
Complex Portal accession: CPX-7527
Also called: Canonical PRC1 complex; cPRC1.2 complex; RING1B-PCGF2-CBX6-PHC1 complex

E3 ubiquitin-protein ligase that acts as a transcriptional repressor by mediating the monoubiquitination of Lys-119 of histone H2A, compacting chromatin, stalling RNA polymerase II and transcriptionally silencing genes. CBX6 is critical for development, balancing embyronic stem cell pluripotency and differentiation, and is recruited to chromatin independently of H3K27me3.

Properties: The RING2 and PCGF component associate through extensive contacts between partially hydrophilic surfaces of their RING fingers, forming a heterodimeric RING ubiquitin ligase. The Ub-like motif in RING1 binds the CBX protein. Ub-like motifs of PCGF2/4 proteins bind PHC family members. PRC1 aggregates may form in a cooperativity-driven, hierarchical manner, for example through heterodimerization of RING1-RING2. MBT domain (IPR004092) proteins are often found associated with these complexes.

Gene Ontology: PRC1 complex (GO:0035102); histone ubiquitin ligase activity (H2A-K119 specific) (GO:0140862); negative regulation of DNA-templated transcription (GO:0045892); chromatin (GO:0000785); heterochromatin formation (GO:0031507)